L-arginine degradation via ADI pathway in Escherichia coli O6:H1 (strain CFT073 / ATCC 700928 / UPEC)

Class: Amino-acid degradation

Sub-pathway: carbamoyl phosphate from L-arginine
Step 1 of 2: Arginine deiminase, gene arcA (c5350), UniProt Q8FAD9, EC 3.5.3.6
  L-arginine + H2O = L-citrulline + NH4(+) [RHEA:19597]
  Location: Cytoplasm
Step 2 of 2: Ornithine carbamoyltransferase, catabolic, gene arcB (c5348), UniProt Q8FAE1, EC 2.1.3.3
  carbamoyl phosphate + L-ornithine = L-citrulline + phosphate + H(+) [RHEA:19513]
  Location: Cytoplasm
